MNXR155895: Lipopolysaccharide with a very long O-antigenconsisting of 15 repeat unitsgroup O:56 export

Reaction: Periplasmic lipopolysaccharide group O:56 with a very long O antigen polysaccharide [side 1] = Periplasmic lipopolysaccharide group O:56 with a very long O antigen polysaccharide [side 2]
Mass and charge balanced. Transport between compartments.
Compounds:
- Periplasmic lipopolysaccharide group O:56 with a very long O antigen polysaccharide (MNXM1092168; biggM:LPS56_VL)

The same reaction in each source database:
- BiGG DM_LPS56_VL_p (Lipopolysaccharide with a very long O-antigenconsisting of 15 repeat unitsgroup O:56 export): Periplasmic lipopolysaccharide group O:56 with a very long O antigen polysaccharide [model boundary] = Periplasmic lipopolysaccharide group O:56 with a very long O antigen polysaccharide [periplasm]
